Pathway figure: Molecular mechanism and therapeutic targeting of necrosis, apoptosis, pyroptosis, and autophagy in cardiovascular disease
Paper: Molecular mechanism and therapeutic targeting of necrosis, apoptosis, pyroptosis, and autophagy in cardiovascular disease. Pan Li, et al. Chin Med J (Engl). 2021 Nov 20;134(22):2647-2655. PMC8631411, F2
Candidate Homo sapiens genes, from OCR of the figure and alias matching: AIM2, NLRP3, GSDMD
Candidate Mus musculus genes, from OCR of the figure and alias matching: Aim2, Nlrp3, Gsdmd

Caption: Caspase-1-dependent and independent signaling pathways of pyroptosis. In the classical pathway, when the body is stimulated by hyperlipidemia, abnormal Ca2+ levels, and bacteria, infection cells activate downstream inflammatory bodies, including NLRP3 and AIM2 through PAMP and DAMP pathways. NLRP3 can establish a link with CARD and procaspase-1. Procaspase-1 bound to CARD can self-cleave into mature caspase-1, and AIM2 can directly activate caspase-1. Mature caspase-1 can cleave the downstream GSDMD and can induce large production of IL-18 and other inflammatory factors. The N-terminal of GSDMD, which is cleaved, will combine with phospholipids and protein on the cell membrane to form pores, leading to the outflow of inflammatory factors and cell contents. Inflammatory factors can activate T cell immunity in the body, further aggravate body damage, and eventually lead to cell death. The non-classical pathway of pyroptosis can be induced by LPS, which can activate caspase-4/5/11, and also lead to GSDMD cleavage. AIM2: Absent in melanoma 2; CARD: Caspase activation and recruitment domain; DAMP: Danger-associated molecular patterns; GSDMD: Gasdermin D; IL: Interleukin; LPS: Lipopolysaccharides; NLRP3: Nucleotide-binding oligomerization domain-like receptor protein 3; PAMP: Pathogen-associated molecular pattern.
